Automatic matches of the figure's words to Homo sapiens gene names (unchecked): SMAD2, SMAD3, SMAD4
Automatic matches of the figure's words to Mus musculus gene names (unchecked): Smad2, Smad3, Smad4, Caf

Caption: (A) TGF-β is secreted by cells in an inactive form in which the latency associated peptide (orange) is wrapped around the mature TGF-β (green), preventing it from binding to cell surface receptors. Latent TGF-β can be activated by integrins or metalloproteases, among other mechanisms. Once activated, TGF-β binds initially to TGFβRII and thereafter recruits TGFβRI, thereby forming a heteromeric or heterotetrametric (not drawn) complex. Upon ligand-induced complex formation, TGFβRII kinase phosphorylates TGFβRI, which propagates the signal into the cell by phosphorylating SMAD2/3 molecules. Activated SMAD2/3 partner with SMAD4, translocate into the nucleus, where this complex can interact with DNA in a sequence-specific manner and regulate transcriptional responses. The TGF-β signalling pathway can be targeted at several levels indicated by the red symbols: 1 – Transcription/translation of TGF-β genes with siRNAs or antisense oligonucleotides; 2 – Release of active TGF-β via integrins; 3 – Release of active TGF-β from LAP; 4 –TGF-β ligands and TGF-β receptor binding; 5 –TGFβRI kinase activity. (B) Schematic overview of the effects of TGF-β on the tumour microenvironment (TME). (I) Latent TGF-β is present in high amounts in the TME and, when locally activated by i.e. integrins or metalloproteases. TGF-β can affect cells locally. (II) TGF-β induces the activation of tumour supporting cancer-associated fibroblasts (CAFs), which create a physical barrier around the TME that hampers the influx of immune cells. Moreover, CAFs produce high amounts of TGF-β themselves. (III) Immune-modulatory molecules that further enhance the immunosuppressive milieu are being upregulated by tumour and resident immune cells (i.e. PD-L1 and IDO, respectively) and being secreted (i.e. arginase). (IV) High amounts of TGF-β increase the tumour cellular motility leading to an invasive phenotype contributing to metastasis.
Paper: Therapeutic targeting of TGF-β in cancer: hacking a master switch of immune suppression. Jitske van den Bulk, et al. Clin Sci (Lond). 2021 Jan;135(1):35-52. PMC7796313, F1
Pathway figure: Therapeutic targeting of TGFB in cancer: hacking a master switch of immune suppression
